Organism: Malacoplasma penetrans (strain HF-2) (Mycoplasma penetrans)

Member: Thymidylate synthase, gene thyA (MYPE6870), UniProt Q8EV81, EC 2.1.1.45
  dUMP + (6R)-5,10-methylene-5,6,7,8-tetrahydrofolate = 7,8-dihydrofolate + dTMP [RHEA:12104]
  Location: Cytoplasm
  Function: Catalyzes the reductive methylation of 2'-deoxyuridine-5'-monophosphate (dUMP) to 2'-deoxythymidine-5'-monophosphate (dTMP) while utilizing 5,10-methylenetetrahydrofolate (mTHF) as the methyl donor and reductant in the reaction, yielding dihydrofolate (DHF) as a by-product. This enzymatic reaction provides an intracellular de novo source of dTMP, an essential precursor for DNA biosynthesis.
  Evidence for the pathway: by sequence model

Pathway: dTTP biosynthesis (pyrimidine metabolism) in Malacoplasma penetrans (strain HF-2) (Mycoplasma penetrans).
